Pathway figure: Enzymatic activity of prolidase affects various cellular processes
Paper: Current Understanding of the Emerging Role of Prolidase in Cellular Metabolism. Magdalena Misiura, et al. Int J Mol Sci. 2020 Aug;21(16):5906. PMC7460564, F3
Candidate Homo sapiens genes, from OCR of the figure and alias matching: PEPD, MTOR, PRODH, PYCR2

Caption: Enzymatic activity of prolidase affects various cellular processes. Prolidase supplies substrates for collagen resynthesis. Proline, the product of prolidase activity, modulates intracellular energetic status via Akt/mTOR pathway, inhibits HIF-1α degradation, and mediates in proline cycle, regulating mitochondrial metabolism. Circled ‘P’ presents phosphorylation event. PEPD—prolidase, Gly-Pro—glycyl-proline, mTOR—mammalian target of rapamycin, Akt—protein kinase B, PI3K—phosphoinositide 3-kinase, HIF-1α—hypoxia-inducible factor 1α, VEGF—vascular endothelial growth factor, Glut-1—glucose transporter 1, NF-κβ—nuclear factor κβ, α-KG—α-ketoglutarate, P5C—pyrroline-5-carboxylic acid, Pro—proline, Gly—glycine, PYCR1/2/L—pyrroline-5-carboxylic acid reductases, Orn—ornithine, Glu—glutamate, Gln—glutamine, PRODH/POX—proline dehydrogenase/proline oxidase, TCA cycle—tricarboxylic acid cycle, ROS—reactive oxygen species, ATP—adenosine triphosphate, NADPH—reduced nicotinamide adenine dinucleotide phosphate, NADP+—nicotinamide adenine dinucleotide phosphate, NADH—reduced nicotinamide adenine dinucleotide, NAD+—nicotinamide adenine dinucleotide. Created with BioRender.com.
